Organism: Pseudomonas aeruginosa (strain ATCC 15692 / DSM 22644 / CIP 104116 / JCM 14847 / LMG 12228 / 1C / PRS 101 / PAO1)

Sub-pathway: protein N(6)-(lipoyl)lysine from octanoyl-[acyl-carrier-protein]
Step 1 of 2: Octanoyltransferase, gene lipB (PA3997), UniProt Q9X6V9, EC 2.3.1.181
  octanoyl-[ACP] + L-lysyl-[protein] = N(6)-octanoyl-L-lysyl-[protein] + holo-[ACP] + H(+) [RHEA:17665]
  Location: Cytoplasm
  Evidence for the pathway: by sequence model
Step 2 of 2: Lipoyl synthase, gene lipA (PA3996), UniProt Q9HX25, EC 2.8.1.8
  [[Fe-S] cluster scaffold protein carrying a second [4Fe-4S](2+) cluster] + N(6)-octanoyl-L-lysyl-[protein] + 2 oxidized [2Fe-2S]-[ferredoxin] + 2 S-adenosyl-L-methionine + 4 H(+) = [[Fe-S] cluster scaffold protein] + N(6)-[(R)-dihydrolipoyl]-L-lysyl-[protein] + 4 Fe(3+) + 2 hydrogen sulfide + 2 5'-deoxyadenosine + 2 L-methionine + 2 reduced [2Fe-2S]-[ferredoxin] [RHEA:16585]
  Cofactors: [4Fe-4S] cluster
  Location: Cytoplasm
  Function: Catalyzes the radical-mediated insertion of two sulfur atoms into the C-6 and C-8 positions of the octanoyl moiety bound to the lipoyl domains of lipoate-dependent enzymes, thereby converting the octanoylated domains into lipoylated derivatives.
  Evidence for the pathway: by sequence model

Pathway: protein lipoylation via endogenous pathway (protein modification) in Pseudomonas aeruginosa (strain ATCC 15692 / DSM 22644 / CIP 104116 / JCM 14847 / LMG 12228 / 1C / PRS 101 / PAO1).
